Regulon: NtrC regulon
Organism: Burkholderia cepacia AMMD
Source: RegPrecise 3
Regulator type: Transcription factor
Regulation mode: activator (repressor)
Size: 8 genes in 3 operons
Method: comparative genomics reconstruction; positions are relative to the first gene's start codon
Biological process: Nitrogen assimilation
Effector: Phosphorylated NtrB, signal histidine kinase
Regulator family: Fis
Regulator locus tag: Bamb_2184
Regulog: NtrC - Burkholderia

Regulated operons:
- amtB. Site: CGCGCCAGACCGGTGCA at -255 (score 4.6). Genes: amtB (Bamb_1085): Ammonia permease.
- narK-nasD-nasE-nasBA. Sites: CGCACGGCGACAGTGCT at -309 (score 4); CGCACCACATCTGTGCC at -288 (score 4.1). Genes: narK (Bamb_3937): Nitrate/nitrite antiporter; nasD (Bamb_3936): Nitrite reductase, large subunit (EC 1.7.1.4); nasE (Bamb_3935): Nitrite reductase, small subunit (EC 1.7.1.4); nasBA (Bamb_3934): Assimilatory nitrate reductase, large and small subunits protein fusion (EC:1.7.99.4).
- glnA-ntrB-ntrC. Site: TGCACCATTTCAGTGCG at -242 (score 5.1). Genes: glnA (Bamb_2186): Glutamine synthetase type I (EC 6.3.1.2); ntrB (Bamb_2185): Nitrogen regulation protein NR(II) (EC 2.7.3.-); ntrC (Bamb_2184): Nitrogen regulation protein NR(I), Fis family.
